Organism: Thermoanaerobacter sp. (strain X514)

Member: N-acetylmuramic acid 6-phosphate etherase, gene murQ (Teth514_0172), UniProt B0K1N2, EC 4.2.1.126
  N-acetyl-D-muramate 6-phosphate + H2O = N-acetyl-D-glucosamine 6-phosphate + (R)-lactate [RHEA:26410]
  Function: Specifically catalyzes the cleavage of the D-lactyl ether substituent of MurNAc 6-phosphate, producing GlcNAc 6-phosphate and D-lactate.
  Evidence for the pathway: by sequence model

Pathway: N-acetylmuramate degradation (amino-sugar metabolism) in Thermoanaerobacter sp. (strain X514).
